A biosynthetic gene cluster
Organism: Alternaria brassicicola (NCBI taxon 29001)
Biosynthetic class: PKS, Iterative type I
Locus: FJ977165.1. Evidence linking the locus to the compound: Knock-out studies
Annotation: completeness complete, quality questionable.

Genes, in cluster order
DEP1 (ACZ57550.1; 369 aa, - strand): hypothetical protein
DEP2 (ACZ57545.1; 528 aa, + strand): Monooxygenase. role: tailoring (shown by knock-out)
DEP3 (ACZ57546.1; 564 aa, - strand): predicted MFS transporter. predicted role: transport
DEP4 (ACZ57547.1; 581 aa, - strand): Monooxygenase. role: tailoring (shown by knock-out)
DEP5 (ACZ57548.1; 2376 aa, + strand): polyketide synthase. role: scaffold biosynthesis (shown by knock-out); domain order PKS_KS(Iterative-KS) - PKS_AT - PKS_DH - PKS_ER - PKS_KR - PKS_PP
DEP6 (ACZ57549.1; 646 aa, - strand): Transcription factor. role: regulation (shown by knock-out)

References: PMID 19737099

This cluster makes depudecin (MIBiG BGC0000046).

Compounds
depudecin: C11H16O4, 212.1049 Da; SMILES C[C@@H](O)[C@@H]1O[C@H]1\C=C\[C@@H]1O[C@H]1[C@H](O)C=C; bioactivity: inhibitor; database ids npatlas:NPA01465, pubchem:6438725, chebi:64143, chemspider:21169370